L-lysine biosynthesis via DAP pathway in Rickettsia africae (strain ESF-5)

Class: Amino-acid biosynthesis

Sub-pathway: (S)-tetrahydrodipicolinate from L-aspartate
Step 3 of 4: 4-hydroxy-tetrahydrodipicolinate synthase, gene dapA (RAF_ORF0554), UniProt C3PNF5, EC 4.3.3.7
  L-aspartate 4-semialdehyde + pyruvate = (2S,4S)-4-hydroxy-2,3,4,5-tetrahydrodipicolinate + H2O + H(+) [RHEA:34171]
  Location: Cytoplasm
  Evidence for the pathway: by sequence model
Step 4 of 4: 4-hydroxy-tetrahydrodipicolinate reductase, gene dapB (RAF_ORF0179), UniProt C3PMI6, EC 1.17.1.8
  (S)-2,3,4,5-tetrahydrodipicolinate + NAD(+) + H2O = (2S,4S)-4-hydroxy-2,3,4,5-tetrahydrodipicolinate + NADH + H(+) [RHEA:35323]
  (S)-2,3,4,5-tetrahydrodipicolinate + NADP(+) + H2O = (2S,4S)-4-hydroxy-2,3,4,5-tetrahydrodipicolinate + NADPH + H(+) [RHEA:35331]
  Location: Cytoplasm
  Function: Catalyzes the conversion of 4-hydroxy-tetrahydrodipicolinate (HTPA) to tetrahydrodipicolinate.
  Evidence for the pathway: by sequence model

Sub-pathway: LL-2,6-diaminopimelate from (S)-tetrahydrodipicolinate (succinylase route)
Step 3 of 3: Succinyl-diaminopimelate desuccinylase, gene dapE (RAF_ORF1234), UniProt C3PM12, EC 3.5.1.18
  N-succinyl-(2S,6S)-2,6-diaminopimelate + H2O = (2S,6S)-2,6-diaminopimelate + succinate [RHEA:22608]
  Cofactors: Zn(2+), Co(2+)
  Evidence for the pathway: by sequence model

Sub-pathway: DL-2,6-diaminopimelate from LL-2,6-diaminopimelate
Step 1 of 1: Diaminopimelate epimerase, gene dapF (RAF_ORF0540), UniProt C3PNE1, EC 5.1.1.7
  (2S,6S)-2,6-diaminopimelate = meso-2,6-diaminopimelate [RHEA:15393]
  Location: Cytoplasm
  Evidence for the pathway: by sequence model
